Ethionine
Homo sapiens, Comparative Toxicogenomics Database, MeSH D005001

Ethionine metabolite results in decreased activity of protein:
- METAP2 (PMID 12718546)

Effects on cell and tissue processes:
- Ethionine deficiency affects cell cycle, in Neuroglia, Cell Line, Tumor (PMID 9061049)
- Ethionine results in decreased cell population proliferation, in Neuroglia, Cell Line, Tumor (PMID 9061049)
- Homocysteine promotes the reaction [Ethionine results in decreased cell population proliferation], in Neuroglia, Cell Line, Tumor (PMID 9061049)
- Methionine inhibits the reaction [Ethionine results in decreased cell population proliferation], in Neuroglia, Cell Line, Tumor (PMID 9061049)
